Organisms with evidence: Nocardioides sp. C190, Pseudomonas sp. ADP, Paenarthrobacter aurescens TC1
Source: MetaCyc

Reaction steps:
1. atrazine + H2O => H+ + hydroxyatrazine + chloride (EC 3.8.1.8)
   enzyme: triazine hydrolase [Nocardioides sp. C190], encoded by trzN (Q8VS01); inhibited by Zn2+, Co2+
   enzyme: atrazine chlorohydrolase [Pseudomonas sp. ADP], encoded by atzA (P72156); activated by Co2+, Fe2+
   enzyme: triazine hydrolase [Arthrobacter aurescens], encoded by trzN (A1RCJ9); cofactors: Zn2+
2. H+ + hydroxyatrazine + H2O => N-isopropylammelide + ethylamine (EC 3.5.4.43)
   enzyme: hydroxyatrazine ethylaminohydrolase [Pseudomonas sp. ADP], encoded by atzB (P95442); cofactors: Zn2+
3. H+ + N-isopropylammelide + H2O => cyanuric acid + isopropylamine (EC 3.5.4.42)
   enzyme: N-isopropylammelide isopropylaminohydrolase [Pseudomonas sp. ADP], encoded by atzC (O52063); cofactors: Zn2+; inhibited by 5-azacytosine (competitive)

Genes (4): trzN, atzA, atzB, atzC

This is the pathway atrazine degradation I (aerobic)

Identifier: P141-PWY
Synonyms: atrazine catabolism
Pathway class: Atrazine Degradation
Part of: superpathway of atrazine degradation
Expected taxonomic range: Pseudomonadota; Actinobacteria
Key reactions: triazine hydrolase
